# MESP1 (mesoderm posterior bHLH transcription factor 1)

Organism: Homo sapiens
Source: CollecTRI
Content: signed transcription factor to target gene interactions collected from curated and text-mined resources

Activated targets (1):
- DKK1 (dickkopf Wnt signaling pathway inhibitor 1): ExTRI, GOA; PMID 18297060
